A biochemical reaction

[Equation]
Hercynine + L-Cysteine + Oxygen <=> S-(Hercyn-2-yl)-L-cysteine S-oxide + H2O

[Compounds]
* H2O (C00001, H2O)
* Oxygen (C00007, O2)
* L-Cysteine (C00097, C3H7NO2S)
* Hercynine (C05575, C9H16N3O2)
* S-(Hercyn-2-yl)-L-cysteine S-oxide (C20994, C12H21N4O5S)

[Substrate-product pairs]
* Hercynine / S-(Hercyn-2-yl)-L-cysteine S-oxide (RC03323)
* L-Cysteine / S-(Hercyn-2-yl)-L-cysteine S-oxide (RC03324)

[Pathways]
* Histidine metabolism (map00340)
* Metabolic pathways (map01100)

Name of this reaction: hercynine,L-cysteine:oxygen [S-(hercyn-2-yl)-L-cysteine S-oxide-forming]
KEGG reaction R11014

[Enzymes]
* 1.14.99.52 L-cysteinyl-L-histidinylsulfoxide synthase (EC 1.21.3.10)

[Orthologs]
* L-histidine Nalpha-methyltransferase / hercynylcysteine S-oxide synthase (EGT1, K20246)

[Cross-references]
* RHEA: 42707
